MNXR109463: 4-methylcatechol:oxygen 1,2-oxidoreductase(decyclizing)

Reaction: 3-methyl-cis,cis-muconic acid = O2 + 4-methylcatechol
Mass and charge balanced.
EC numbers: 1.13.11.1 (catechol 1,2-dioxygenase)

The same reaction in each source database:
- KEGG R05299 (4-methylcatechol:oxygen 1,2-oxidoreductase(decyclizing)): 4-Methylcatechol + Oxygen <=> 3-Methyl-cis,cis-hexadienedioate
- MetaCyc RXN-10080: 4-methylcatechol + dioxygen => 3-methyl-cis,cis-muconate + 2 H+
- SABIO-RK 4908: O2 + 4-Methylcatechol = 3-Methyl-cis,cis-hexadienedioate
- ModelSEED rxn03611 (4-Methylcatechol:oxygen 1,2-oxidoreductase(decyclizing); R05299): O2 + 4-Methylcatechol = 2 H+ + 3-Methyl-cis,cis-muconate
